A biochemical reaction

Equation
(R)-3-Ureidoisobutyrate + H2O <=> (R)-3-Amino-2-methylpropanoate + CO2 + Ammonia

Compounds
  H2O (C00001, H2O)
  CO2 (C00011, CO2)
  Ammonia (C00014, NH3)
  (R)-3-Amino-2-methylpropanoate (C01205, C4H9NO2)
  (R)-3-Ureidoisobutyrate (C21029, C5H10N2O3)

Substrate-product pairs
  (R)-3-Amino-2-methylpropanoate / (R)-3-Ureidoisobutyrate (RC00096)

Pathways
  Pyrimidine metabolism (map00240)
  Metabolic pathways (map01100)

Modules
  Pyrimidine degradation, uracil => beta-alanine, thymine => 3-aminoisobutanoate (M00046)

This reaction is (R)-3-ureidoisobutyrate amidohydrolase.
KEGG reaction R04666

Enzymes
  beta-ureidopropionase (EC 3.5.1.6)

Orthologs
  beta-ureidopropionase (UPB1, pydC, K01431): human UPB1; Arabidopsis BETA-UP
  beta-ureidopropionase / N-carbamoyl-L-amino-acid hydrolase (pydC, K06016)
